LIPI (Homo sapiens): relations recorded in Comparative Toxicogenomics Database

LIPI is affected by 2,3,7,8-tetrachlorodibenzodioxine [PMID 26159488]; benzo[a]pyrene [PMID 27901495]; cadmium atom [PMID 35301059]; endosulfan [PMID 26159488].